A biochemical reaction

[Equation]
Naringenin + NADPH + H+ <=> Apiforol + NADP+

[Compounds]
- NADPH (C00005, C21H30N7O17P3)
- NADP+ (C00006, C21H29N7O17P3)
- H+ (C00080, H)
- Naringenin (C00509, C15H12O5)
- Apiforol (C12124, C15H14O5)

[Substrate-product pairs]
- NADPH / NADP+ (RC00001)
- Naringenin / Apiforol (RC00234)

[Pathways]
- Flavonoid biosynthesis (map00941)

The reaction described above: (2S)-flavan-4-ol:NADP+ 4-oxidoreductase
KEGG reaction R06610
Also called: cis-3,4-leucopelargonidin:NADP+ 4-oxidoreductase

[Enzymes]
- flavanone 4-reductase (EC 1.1.1.234)

[Orthologs]
- bifunctional dihydroflavonol 4-reductase/flavanone 4-reductase (DFR, K13082): Arabidopsis DFR

[Comment]
- flavanone 4-reductase
- dihydroflavonol 4-reductase
